Automatic matches of the figure's words to Homo sapiens gene names (unchecked): TLR4, TLR7, MYD88

Caption: Autophagy induction by TLR stimulation. Activation of TLR can induce autophagy for pathogen elimination. Stimulation of TLR4 with LPS in a TRIF-dependent, MyD88-independent signaling pathway, and stimulation of endosomal TLR7 with two different TLR7 ligands via the MyD88-dependent pathway induces autophagosome formation and eliminates Mycobacteria bacilli, even though mycobacteria are normally not associated with TLR7 signaling. Atg proteins such as Atg5, Beclin-1, and PI3K are required for the formation of an autophagosome.
Paper: Modulation of Pathogen Recognition by Autophagy. Ji Eun Oh, et al. Front Immunol. 2012;3:44. PMC3342359, Figure 2
Pathway figure: Autophagy induction by TLR stimulation
